Text mining of the figure suggests these Homo sapiens genes: LAG3, CD28, APC, CD86, CD80

Caption: The immune landscape of the HBV-based tumor microenvironment. Under virus infection conditions, the immune status of an HCC-bearing host becomes more immunosuppressive and is characterized by weakening of co-stimulatory signal, enhancement of co-inhibitory signals, functional impairment, decreased quantity of tumor-killing T cells, such as CD8+ and enrichment of Tregs. Therein, the PD-1/PD-L1 pathway plays a suppressive role to produce cancer immune escape, while the LAG3/MHC-II, Tim-3/galectin 9, and CTLA-4/(CD80, CD86) pathways also contribute to this process. This figure was drawn with Adobe Illustrator CS5. TCR, T-cell receptor; MHC, major histocompatibility complex; APC, antigen-presenting cell; PD-1, programmed cell death protein 1; PD-L1, programmed death-ligand 1; CTLA-4, cytotoxic T lymphocyte associated antigen-4; Tim-3, T-cell immunoglobulin and mucin domain-3; LAG3, lymphocyte activation gene 3; TGF-β, transforming growth factor beta.
Paper: Anti–PD-1/PD-L1 Blockade Immunotherapy Employed in Treating Hepatitis B Virus Infection–Related Advanced Hepatocellular Carcinoma: A Literature Review. Bin Li, et al. Front Immunol. 2020;11:1037. PMC7270402, F1
Pathway figure: Immune landscape of the HBV-based tumor microenvironment
